Regulated entity: Immunoglobulin delta heavy chain
Type: protein
Organism: Homo sapiens
Identifier: P0DOX3
Protein name: Immunoglobulin delta heavy chain

Curated causal relations that act on it:
ARID3A (AT-rich interactive domain-containing protein 3A) increases the expression of Immunoglobulin delta heavy chain by transcriptional regulation.
  Evidence (PMID 16738337; Homo sapiens, B-lymphocyte): In this work, we show that TFII-I directly interacts with human Bright through amino acids in Bright's protein interaction domain and that specific tyrosine residues of TFII-I are essential for Bright-induced activity of an immunoglobulin reporter gene. Moreover, inhibition of TFII-I function in a B-cell line resulted in decreased heavy-chain transcript levels.  Figure 3 shows that both anti-Bright and anti-TFII-I precipitated the bf150 Bright binding site from the B-cell line but not from a T-cell line that contains but does not express the V1 gene.